Anoctamin (Transporter Classification Database)
===============================================

The Anoctamin superfamily is found under TC# 1.A.17 and contains 7 families. See PLoS One, 2018: e0192851. doi: 10.1371/journal.pone.0192851. eCollection 2018. Bioinformatic characterization of the Anoctamin Superfamily of Ca2+-activated ion channels and lipid scramblases. Medrano-Soto A, Moreno-Hagelsieb G, McLaughlin D, Ye ZS, Hendargo KJ, Saier MH Jr.